Transcription factor: DRAP1 (DR1 associated protein 1)
Species: Homo sapiens
Database: OmniPath curated transcription factor targets

Targets, with the resources that list them (1):
- TBP (TATA-box binding protein): CollecTRI, DoRothEA, TRRUST; PMID 15509807
